MNXR172146: alcohol dehydrogenase (nicotinoprotein)

Reaction: (E)-cinnamaldehyde (MNXM1364446) + 4-(hydroxylamino)-N,N-dimethylaniline (MNXM2616) = cinnamyl alcohol (MNXM1371657) + N,N-dimethyl-4-nitrosoaniline (MNXM2697)
Mass and charge balanced.
Compounds:
- (E)-cinnamaldehyde (MNXM1364446; chebi:16731), C9H8O, charge 0, SMILES O=C/C=C/C1=CC=CC=C1
- 4-(hydroxylamino)-N,N-dimethylaniline (MNXM2616; chebi:59991), C8H12N2O, charge 0, SMILES CN(C)C1=CC=C(NO)C=C1
- cinnamyl alcohol (MNXM1371657; chebi:17177), C9H10O, charge 0, SMILES OCC=CC1=CC=CC=C1
- N,N-dimethyl-4-nitrosoaniline (MNXM2697; chebi:59990), C8H10N2O, charge 0, SMILES CN(C)C1=CC=C(N=O)C=C1
EC numbers: 1.1.99.36 (alcohol dehydrogenase (nicotinoprotein))

The same reaction in each source database:
- SABIO-RK 14256: Cinnamyl alcohol + N,N-Dimethyl-4-nitrosoaniline = Cinnamaldehyde + 4-(Hydroxylamino)-N,N-dimethylaniline
